EC 1.3.99.27: 1-hydroxycarotenoid 3,4-desaturase (BRENDA)
Reaction: 1-hydroxy-1,2-dihydrolycopene + acceptor = 1-hydroxy-3,4-didehydro-1,2-dihydrolycopene + reduced acceptor
Class: Oxidoreductases > Acting on the CH-CH group of donors > With unknown physiological acceptors
Synonyms: 1-HO carotenoid 3,4-dehydrogenase, 1-hydroxy monocyclic carotenoid 3,4-dehydrogenase, acyclic carotenoid 3,4-desaturase, CrtD, DDD_2394, hydroxyneurosporene desaturase, P99-3 CrtD
KEGG pathways: Biosynthesis of secondary metabolites; Carotenoid biosynthesis
MetaCyc pathways: flexixanthin biosynthesis; myxol-2' fucoside biosynthesis; spirilloxanthin and 2,2'-diketo-spirilloxanthin biosynthesis

Protein in Rubrivivax gelatinosus: studied in [Steiger 2000, Steiger 2002]
Substrates and products in Rubrivivax gelatinosus: 1'-hydroxy-gamma-carotene + acceptor -> 1'-hydroxytorulene + reduced acceptor (15% conversion) [Steiger 2000]; 1,1'-dihydroxy-3,4-didehydrolycopene + acceptor -> 1,1'-dihydroxy-3,4,3',4'-tetradehydrolycopene + reduced acceptor (38% conversion) [Steiger 2000]; 1,1'-dihydroxyneurosporene + acceptor -> 1'-hydroxy-1-demethylspheroidene + reduced acceptor (39% conversion) [Steiger 2000]; 1-hydroxy-3',4'-didehydrolycopene + acceptor -> 1-hydroxy-3,4,3',4'-tetradehydrolycopene + reduced acceptor (28% conversion) [Steiger 2000]; 1-hydroxy-zeta-carotene + acceptor -> 1-hydroxy-3,4-didehydro-zeta-carotene + reduced acceptor (15% conversion) [Steiger 2000]; 1-hydroxylycopene + acceptor -> 1-hydroxy-3,4-didehydrolycopene + reduced acceptor (33% conversion. The 3,4-desaturation reaction can only occur with mono-1-hydroxy carotenoids at a Psi-end group or with 1,1'-dihydroxy derivatives carrying a 3'4'-double bond. In addition, 1-hydroxy-zeta-carotene could also be converted by the desaturase. Enzyme kinetic studies show a substrate preference of 1-hydroxyneurosporene over 1-hydroxyycopene) [Steiger 2000]; 1-hydroxyneurosporene + acceptor -> 1-demethylspheroidene + reduced acceptor (47% conversion. The 3,4-desaturation reaction can only occur with mono-1-hydroxy carotenoids at a Psi-end group or with 1,1'-dihydroxy derivatives carrying a 3'4'-double bond. In addition, 1-hydroxy-zeta-carotene could also be converted by the desaturase. Enzyme kinetic studies show a substrate preference of 1-hydroxyneurosporene over 1-hydroxylycopene) [Steiger 2000]; 1-methoxy-1'-hydroxy-3,4-didehydrolycopene + acceptor -> 1-methoxy-1'-hydroxy-3,4,3',4'-tetradehydrolycopene + reduced acceptor (37% conversion) [Steiger 2000]; no activity with 1,1'-dihydroxylycopene, 1-methoxyneurosporene, 1'-hydroxydemethylspheroidene, 1,1'-dihydroxy-zeta-carotene, demethylspheroidene and 1'-hydroxyspheroidene [Steiger 2000]; 1-hydroxy-3,4-didehydrolycopene + acceptor -> 1-hydroxy-3,4,3',4'-tetradehydrolycopene + reduced acceptor [Steiger 2002]
KM in Rubrivivax gelatinosus: 0.019 mM for 1,1'-dihydroxyneurosporene (pH 7.8, 28°C) [Steiger 2000]; 0.025 mM for 1-hydroxyneurosporene (pH 7.8, 28°C) [Steiger 2000]; 0.04 mM for 1-hydroxylycopene (pH 7.8, 28°C) [Steiger 2000]
Function in Rubrivivax gelatinosus: malfunction (the deletion mutant shows a different carotenoid pattern than the wild-type enzyme) [Steiger 2000]; physiological function (the enzyme is involved in biosynthesis of spirilloxanthin and spheroidene) [Steiger 2000]
pH optimum in Rubrivivax gelatinosus: 7.8 (assay at) [Steiger 2000]
Temperature optimum in Rubrivivax gelatinosus: 28 °C (assay at) [Steiger 2000]
Cloning in Rubrivivax gelatinosus: expressed in Escherichia coli [Steiger 2000]
Application in Rubrivivax gelatinosus: synthesis (heterologous production of two unusual acyclic carotenoids, 1,1'-dihydroxy-3,4-didehydrolycopene and 1-hydroxy-3,4,3',4'-tetradehydrolycopene by combination of the crtC and crtD genes from Rhodobacter and Rubrivivax) [Steiger 2002]
Names used in Rubrivivax gelatinosus: CrtD [Steiger 2000, Steiger 2002]; hydroxyneurosporene desaturase [Steiger 2000]

Protein in Cereibacter sphaeroides: studied in [Albrecht 1997]
Substrates and products in Cereibacter sphaeroides: 1'-hydroxy-gamma-carotene + acceptor -> 1'-hydroxytorulene + reduced acceptor [Albrecht 1997]; 1-hydroxylycopene + acceptor -> 1-hydroxy-3,4-didehydrolycopene + reduced acceptor [Albrecht 1997]; 1-hydroxyneurosporene + acceptor -> demethylspheroidene + reduced acceptor (when O2 is depleted less than 10% of the specific activity is retained. It is rather unlikely that molecular oxygen is the genuine cofactor for hydroxyneurosporene desaturation reactions in Rhodobacter cells when they reach their maximum carotenoid content under anaerobic conditions. Consequently, another, as-yet-unknown electron acceptor may exist in Rhodobacter species that replaces molecular oxygen during anaerobic growth) [Albrecht 1997]; 1'-hydroxy-3,4-didehydrolycopene and 1,1'-dihydroxylycopene are poor substrates. 1-Methoxyneurosporene is not converted by purified hydroxyneurosporene desaturase [Albrecht 1997]
Cofactors in Cereibacter sphaeroides: NAD+, NADP+, and flavin adenine dinucleotide have no influence on enzymatic activity. When O2 is depleted less than 10% of the specific activity is retained. It is rather unlikely that molecular oxygen is the genuine cofactor for hydroxyneurosporene desaturation reactions in Rhodobacter cells when they reach their maximum carotenoid content under anaerobic conditions. Consequently, another, as-yet-unknown electron acceptor may exist in Rhodobacter species that replaces molecular oxygen during anaerobic growth [Albrecht 1997]
KM in Cereibacter sphaeroides: 0.0134 mM for 1-hydroxyneurosporene (pH 8.0, 30°C) [Albrecht 1997]
Function in Cereibacter sphaeroides: physiological function (the enzyme is involved in the carotenoid biosynthetic pathway of Rhodobacter species) [Albrecht 1997]
Subunits in Cereibacter sphaeroides: x * 58000, SDS-PAGE [Albrecht 1997]
Molecular weight in Cereibacter sphaeroides: 58000 Da (x * 58000, SDS-PAGE) [Albrecht 1997]
pH optimum in Cereibacter sphaeroides: 8 (assay at) [Albrecht 1997]
Temperature optimum in Cereibacter sphaeroides: 30 °C (assay at) [Albrecht 1997]
Cloning in Cereibacter sphaeroides: expressed in Escherichia coli [Albrecht 1997]

Protein in uncultured marine bacterium: studied in [Teramoto 2004]
Natural substrates and products in uncultured marine bacterium: 1'-hydroxy-gamma-carotene + acceptor -> 1'-hydroxytorulene + reduced acceptor (the enzyme is involved in myxol biosynthesis) [Teramoto 2004]
Substrates and products in uncultured marine bacterium: 1'-hydroxy-gamma-carotene + acceptor -> 1'-hydroxytorulene + reduced acceptor (product: i.e. 3',4'-didehydro-1',2'-dihydroxy-beta,psi-caroten-1'-ol) [Teramoto 2004]; 1-hydroxylycopene + acceptor -> 1-hydroxy-3,4-didehydrolycopene + reduced acceptor [Teramoto 2004]
Subunits in uncultured marine bacterium: x * 55000, calculated from sequence [Teramoto 2004]
Molecular weight in uncultured marine bacterium: 55000 Da (x * 55000, calculated from sequence) [Teramoto 2004]
Cloning in uncultured marine bacterium: expression in Escherichia coli [Teramoto 2004]
Names used in uncultured marine bacterium: 1-HO carotenoid 3,4-dehydrogenase [Teramoto 2004]; 1-hydroxy monocyclic carotenoid 3,4-dehydrogenase [Teramoto 2004]; P99-3 CrtD [Teramoto 2004]

Protein in Nonlabens dokdonensis: crtD (L7WC64) [Ahn 2015]
Cofactors in Nonlabens dokdonensis: FAD (the FAD-binding site is located at the G-x-G-x-x-G nucleotide-binding motif, comprising residues Gly8-Ala9-Gly10-Ile11-Gly12-Gly13) [Ahn 2015]
Function in Nonlabens dokdonensis: physiological function (CrtD is involved in the production of gamma-carotenoids by desaturating the C3'-C4'-position of 1'-OH-gamma-carotenoid) [Ahn 2015]
Crystal structure in Nonlabens dokdonensis: to 1.97 A resolution. CrtD structure is composed of an FAD-binding domain and a substrate-binding domain, which can be divided into two subdomains, a Rossmann fold-like subdomain and a lid subdomain. The substrate-binding domain constitutes a long and hydrophobic tunnel with a length of about 40 A. The tunnel provides an appropriate substrate-binding site for the carotenoid such as 1'-OH-gamma-carotene with a length of about 35 A [Ahn 2015]
Names used in Nonlabens dokdonensis: CrtD [Ahn 2015]; DDD_2394 [Ahn 2015]

Protein in Rhodoplanes elegans / Rhodoplanes pokkaliisoli / Rhodoplanes roseus / Rhodoplanes serenus / Rhodoplanes tepidamans: studied in [Takaichi 2012]
Natural substrates and products in Rhodoplanes elegans / Rhodoplanes pokkaliisoli / Rhodoplanes roseus / Rhodoplanes serenus / Rhodoplanes tepidamans: 1-hydroxy-1,2-dihydrorhodopin + acceptor -> 1-hydroxy-3,4-didehydro-1,2-dihydrorhodopin + reduced acceptor [Takaichi 2012]
Function in Rhodoplanes elegans / Rhodoplanes pokkaliisoli / Rhodoplanes roseus / Rhodoplanes serenus / Rhodoplanes tepidamans: evolution (composition of carotenoids in the genus Rhodoplanes, overview) [Takaichi 2012]
Names used in Rhodoplanes elegans / Rhodoplanes pokkaliisoli / Rhodoplanes roseus / Rhodoplanes serenus / Rhodoplanes tepidamans: acyclic carotenoid 3,4-desaturase [Takaichi 2012]; CrtD [Takaichi 2012]

Protein in Rhodoplanes elegans AS130 / Rhodoplanes pokkaliisoli JA415 / Rhodoplanes serenus TUT3530: studied in [Takaichi 2012]
Natural substrates and products in Rhodoplanes elegans AS130 / Rhodoplanes pokkaliisoli JA415 / Rhodoplanes serenus TUT3530: 1-hydroxy-1,2-dihydrorhodopin + acceptor -> 1-hydroxy-3,4-didehydro-1,2-dihydrorhodopin + reduced acceptor [Takaichi 2012]

Protein in Nonlabens dokdonensis DSW-6: crtD (L7WC64) [Ahn 2015]

References:
[Steiger 2000] Steiger, S.; Astier, C.; Sandmann, G. Substrate specificity of the expressed carotenoid 3,4-desaturase from Rubrivivax gelatinosus reveals the detailed reaction sequence to spheroidene and spirilloxanthin (2000), Biochem. J., 349, 635-640.
[Teramoto 2004] Teramoto, M.; Rählert, N.; Misawa, N.; Sandmann, G. 1-Hydroxy monocyclic carotenoid 3,4-dehydrogenase from a marine bacterium that produces myxol (2004), FEBS Lett., 570, 184-188.
[Albrecht 1997] Albrecht, M.; Ruther, A.; Sandmann, G. Purification and biochemical characterization of a hydroxyneurosporene desaturase involved in the biosynthetic pathway of the carotenoid spheroidene in Rhodobacter sphaeroides (1997), J. Bacteriol., 179, 7462-7467.
[Steiger 2002] Steiger, S.; Takaichi, S.; Sandmann, G. Heterologous production of two unusual acyclic carotenoids, 1,1'-dihydroxy-3,4-didehydrolycopene and 1-hydroxy-3,4,3',4'-tetradehydrolycopene by combination of the crtC and crtD genes from Rhodobacter and Rubrivivax (2002), J. Biotechnol., 97, 51-58.
[Takaichi 2012] Takaichi, S.; Sasikala, C.h.; Ramana, C.h.V.; Okamura, K.; Hiraishi, A. Carotenoids in Rhodoplanes species: variation of compositions and substrate specificity of predicted carotenogenesis enzymes (2012), Curr. Microbiol., 65, 150-155.
[Ahn 2015] Ahn, J.W.; Kim, K.J. Crystal structure of 1-OH-carotenoid 3,4-desaturase from Nonlabens dokdonensis DSW-6 (2015), Enzyme Microb. Technol., 77, 29-37 .